SUP54 (SGD:S000006640)
GO-CAM causal activity model. Organism: Saccharomyces cerevisiae S288C.

Annotated activities:
- SUP54 acts in translational elongation [curator inference: PMID 9023104]
- SUP54 has triplet codon-amino acid adaptor activity [match to sequence model: PMID 9023104]
Other statements:
- SUP54 (located in cytosol) [curator inference: PMID 9023104]